Organism: Streptococcus pneumoniae (strain Hungary19A-6)

Sub-pathway: (S)-dihydroorotate from bicarbonate
Step 1 of 3: Carbamoyl phosphate synthase large chain, gene carB (SPH_1391), UniProt B1IC65, EC 6.3.4.16, 6.3.5.5
  hydrogencarbonate + L-glutamine + 2 ATP + H2O = carbamoyl phosphate + L-glutamate + 2 ADP + phosphate + 2 H(+) [RHEA:18633]
  hydrogencarbonate + NH4(+) + 2 ATP = carbamoyl phosphate + 2 ADP + phosphate + 2 H(+) [RHEA:18029]
  Cofactors: Mg(2+), Mn(2+)
  Function: Large subunit of the glutamine-dependent carbamoyl phosphate synthetase (CPSase). CPSase catalyzes the formation of carbamoyl phosphate from the ammonia moiety of glutamine, carbonate, and phosphate donated by ATP, constituting the first step of 2 biosynthetic pathways, one leading to arginine and/or urea and the other to pyrimidine nucleotides. The large subunit (synthetase) binds the substrates ammonia (free or transferred from glutamine from the small subunit), hydrogencarbonate and ATP and carries out an ATP-coupled ligase reaction, activating hydrogencarbonate by forming carboxy phosphate which reacts with ammonia to form carbamoyl phosphate.
  Evidence for the pathway: by sequence model
Step 2 of 3: Aspartate carbamoyltransferase catalytic subunit, gene pyrB (SPH_1393), UniProt B1IC67, EC 2.1.3.2
  carbamoyl phosphate + L-aspartate = N-carbamoyl-L-aspartate + phosphate + H(+) [RHEA:20013]
  Evidence for the pathway: by sequence model

Sub-pathway: UMP from orotate
Step 2 of 2: Orotidine 5'-phosphate decarboxylase, gene pyrF (SPH_0785), UniProt B1IAM6, EC 4.1.1.23
  orotidine 5'-phosphate + H(+) = UMP + CO2 [RHEA:11596]
  Function: Catalyzes the decarboxylation of orotidine 5'-monophosphate (OMP) to uridine 5'-monophosphate (UMP).
  Evidence for the pathway: by sequence model

Pathway: UMP biosynthesis via de novo pathway (pyrimidine metabolism) in Streptococcus pneumoniae (strain Hungary19A-6).
